Relations of Homo sapiens WDR36 in Comparative Toxicogenomics Database, through Pathway Commons
This database curates links between chemicals and genes. Its gene-to-gene pairs are inferred by rule, often only because both genes are linked to the same chemical, so the cited papers may not show a direct effect.

WDR36 has its expression controlled by FGF2 [PMID 37664457].
WDR36 is affected by 1-chloro-2,4-dinitrobenzene; 17beta-estradiol [PMID 23019147, 31614463]; Arsenic [PMID 25304211]; FR900359 [PMID 37730182]; Resveratrol [PMID 23557933]; aflatoxin B1 [PMID 27153756]; all-trans-retinoic acid [PMID 33167477]; aristolochic acid A [PMID 33212167]; benzo[a]pyrene [PMID 27901495]; benzo[a]pyrene diol epoxide I [PMID 19150397, 26238291]; bisphenol A [PMID 37567409]; cadmium atom [PMID 35301059]; calcitriol [PMID 16002434]; cisplatin [PMID 27594783]; copper(II) sulfate [PMID 19549813]; doxorubicin [PMID 29803840]; ethyl methanesulfonate [PMID 23649840]; formaldehyde [PMID 23649840]; hydrogen peroxide [PMID 20044591]; ivermectin [PMID 32959892]; methyl methanesulfonate [PMID 23649840]; paracetamol [PMID 21420995, 33387578]; ribonucleotide; sunitinib [PMID 31533062]; valproic acid [PMID 23179753, 27188386].